MNXR158531: HMR 2495

Reaction: (4Z,7Z,10Z,13Z,16Z,19Z)-docosahexaenoyl-CoA (MNXM1104405) + NADP(+) (MNXM5) + 2 H2O (WATER) = (7Z,10Z,13Z,16Z,19Z)-docosapentaenoyl-CoA (MNXM1104511) + H(+) (MNXM1) + O2 (MNXM735438) + NADPH (MNXM738702)
Mass and charge balanced.
Compounds:
- (4Z,7Z,10Z,13Z,16Z,19Z)-docosahexaenoyl-CoA (MNXM1104405; chebi:74298), C43H62N7O17P3S, charge -4, SMILES CC/C=C\C/C=C\C/C=C\C/C=C\C/C=C\C/C=C\CCC(=O)SCCNC(=O)CCNC(=O)[C@H](O)C(C)(C)COP(=O)([O-])OP(=O)([O-])OC[C@H]1O[C@@H](N2C=NC3=C2N=CN=C3N)[C@H](O)[C@@H]1OP(=O)([O-])[O-]
- NADP(+) (MNXM5; chebi:58349), C21H25N7O17P3, charge -3, SMILES NC(=O)C1=CC=C[N+]([C@@H]2O[C@H](COP(=O)([O-])OP(=O)([O-])OC[C@H]3O[C@@H](N4C=NC5=C4N=CN=C5N)[C@H](OP(=O)([O-])[O-])[C@@H]3O)[C@@H](O)[C@H]2O)=C1
- H2O (WATER; mnx:WATER), H2O, charge 0, SMILES [H]O[H]
- (7Z,10Z,13Z,16Z,19Z)-docosapentaenoyl-CoA (MNXM1104511; chebi:73870), C43H64N7O17P3S, charge -4, SMILES CC/C=C\C/C=C\C/C=C\C/C=C\C/C=C\CCCCCC(=O)SCCNC(=O)CCNC(=O)[C@H](O)C(C)(C)COP(=O)([O-])OP(=O)([O-])OC[C@H]1O[C@@H](N2C=NC3=C2N=CN=C3N)[C@H](O)[C@@H]1OP(=O)([O-])[O-]
- H(+) (MNXM1; mnx:PROTON), H, charge 1, SMILES [H+]
- O2 (MNXM735438; chebi:15379), O2, charge 0, SMILES O=O
- NADPH (MNXM738702; chebi:57783), C21H26N7O17P3, charge -4, SMILES NC(=O)C1=CN([C@@H]2O[C@H](COP(=O)([O-])OP(=O)([O-])OC[C@H]3O[C@@H](N4C=NC5=C4N=CN=C5N)[C@H](OP(=O)([O-])[O-])[C@@H]3O)[C@@H](O)[C@H]2O)C=CC1

The same reaction in each source database:
- BiGG HMR_2495 (HMR 2495): 2 H2O H2O + Nicotinamide adenine dinucleotide phosphate + Cervonyl coenzyme A = H+ + Nicotinamide adenine dinucleotide phosphate - reduced + O2 O2 + Clupanodonyl CoA
- VMH HMR_2495: O2 + h + Nicotinamide adenine dinucleotide phosphate - reduced + clupanodonyl CoA => 2 Water + Nicotinamide adenine dinucleotide phosphate + cervonyl coenzyme A
